Forkhead box protein O4 (gene FOXO4, UniProt P98177, HMDBP08863); also called Fork head domain transcription factor AFX1

Organism: Homo sapiens
Location: Nucleus; Cytoplasm
General function: Involved in sequence-specific DNA binding transcription factor activity
Specific function: Transcription factor involved in the regulation of the insulin signaling pathway. Binds to insulin-response elements (IREs) and can activate transcription of IGFBP1. Down-regulates expression of HIF1A and suppresses hypoxia-induced transcriptional activation of HIF1A-modulated genes. Also involved in negative regulation of the cell cycle
Domains: Fork_head (PF00250)

Associated metabolites:
NAD

Gene Ontology:
Component: intracellular membrane-bounded organelle; nucleus; membrane-bounded organelle; organelle
Function: binding; sequence-specific dna binding transcription factor activity; nucleic acid binding; dna binding; sequence-specific dna binding
Process: regulation of gene expression; biological regulation; regulation of biological process; regulation of metabolic process; regulation of macromolecule metabolic process; regulation of transcription; regulation of transcription, dna-dependent

References:
PMID 15489334, PMID 18187866, PMID 15126506, PMID 15772651, PMID 16114898, PMID 9341872, PMID 9010221, PMID 11779849, PMID 7529552, PMID 10217147, PMID 10518537, PMID 10783894, PMID 12761217, PMID 16054032, PMID 16272144, PMID 15688030, PMID 16964248, PMID 10921784, PMID 11352721